FAM171A1 (Homo sapiens): relations recorded in Comparative Toxicogenomics Database
Gene-to-gene relations here were derived automatically, often by joining two papers through a shared chemical. They need not mean that one gene acts on the other.

FAM171A1 has its expression controlled by INS [PMID 28628672]; TGFB1 [PMID 30165855].
FAM171A1 has its state changed by CXCL8 [PMID 25435355, 28238931]; HSPA1A [PMID 25435355, 31730894].
FAM171A1 is affected by 17beta-estradiol [PMID 30165855]; 2,3,7,8-tetrachlorodibenzodioxine [PMID 20106945, 21632981, 26238291]; 3-isobutyl-1-methyl-7H-xanthine [PMID 28628672]; 4,4'-sulfonyldiphenol [PMID 28628672]; Arsenic [PMID 25304211]; FR900359 [PMID 37730182]; aflatoxin B1 [PMID 30157460]; aristolochic acid A [PMID 33212167]; arsenite(3-) [PMID 23974009]; benzo[a]pyrene [PMID 22228805, 22316170, 25435355, 30157460, 32417428]; benzo[e]pyrene [PMID 30157460]; caffeine [PMID 35688186]; cisplatin [PMID 19561079, 22023808, 27392435]; cyclosporin A [PMID 25562108]; dexamethasone [PMID 28628672]; indometacin [PMID 28628672]; leflunomide [PMID 28988120]; methapyrilene [PMID 30157460]; paracetamol [PMID 21420995]; quercetin [PMID 21632981]; sodium dodecyl sulfate [PMID 31734321]; temozolomide [PMID 31758290]; tert-butyl hydroperoxide [PMID 29432895]; urethane [PMID 28818685]; valproic acid [PMID 25979313, 28001369, 29154799].